Tnxb: innate immunity interactions
Curated in InnateDB. Organism: Mus musculus.

Complex of 291 interactors (physical association; G3bp1 rna, Mug1 rna, Sepsecs rna, Kif24 rna, Rtn3 rna, Tmem210 rna, Bpifb5 rna, Bcas1 rna, Mamld1 rna, 4933411K16Rik rna, Mfge8 rna, Tead3 rna, Cope rna, P4htm rna, Dnttip1 rna, Rab11fip2 rna, Dnajc10 rna, Src rna, Fbxo28 rna, Fstl4 rna, Mrpl15 rna, Zc3h10 rna, Mob3b rna, Mt4 rna, Bdkrb1 rna, Hmox1 rna, 6030452D12Rik rna, Ubr3 rna, Ikbke rna, Ctnna1 rna, Dcaf7 rna, Kndc1 rna, Camk1g rna, Dcaf5 rna, Hira rna, Ranbp2 rna, Kpnb1 rna, Mink1 rna, BC025446 rna, 1700019G17Rik rna, Ddx17 rna, Taar9 rna, Pgf rna, Mapk8ip2 rna, Rps2 rna, Slc25a4 rna, Chid1 rna, Slc25a1 rna, Pycrl rna, Tmprss3 rna, Gm6460 rna, Draxin rna, Tnxb rna, Fus rna, Rangap1 rna, Stk17b rna, Gtpbp6 rna, Fgfr4 rna, Miox rna, 2310061C15Rik rna, Tnrc6c rna, Nlrc5 rna, Epn1 rna, Dlst rna, Neu1 rna, Asb13 rna, Rere rna, Luc7l2 rna, Srsf1 rna, Ccnc rna, Ebf4 rna, Chd4 rna, Mknk2 rna, Hadh rna, Scarf2 rna, 2310036O22Rik rna, Acsf2 rna, Cxcr4 rna, Ddi2 rna, Mtch2 rna, Zfp692 rna, Ifngr2 rna, March6 rna, Rundc3a rna, Snhg3 rna, Kpna2 rna, Sox15 rna, BC005537 rna, Hdac10 rna, Pcsk7 rna, Npm3 rna, Pfkl rna, Gabarap rna, Serpina10 rna, Ddx51 rna, Sdk2 rna, Csnk1g2 rna, Pi4ka rna, Rnf115 rna, Sumo3 rna, Gnpat rna, Masp2 rna, Tbrg4 rna, Vamp2 rna, Sdf2l1 rna, Alg9 rna, Cth rna, Parvg rna, Tssk5 rna, Sh3rf1 rna, Zranb2 rna, Sec24c rna, Recql5 rna, Psmd6 rna, Parl rna, Rsl24d1 rna, Rnf5 rna, Mdn1 rna, Rab4b rna, Rexo1 rna, Thumpd3 rna, Atp13a2 rna, Pou2af1 rna, Timm23 rna, Chd3 rna, Tmbim6 rna, Ifrd2 rna, Srsf5 rna, Gnas rna, Smg5 rna, Hnrnpab rna, Mal rna, Pex19 rna, Srpr rna, Rnf4 rna, Olfr1163 rna, Traf2 rna, Bap1 rna, Aspa rna, Shisa5 rna, Acaca rna, Ddx50 rna, Olfr684 rna, Rbx1 rna, Coq6 rna, Dtnb rna, Eif4g1 rna, Morc2a rna, Opn5 rna, Anapc2 rna, Lrrc33 rna, Rabggtb rna, Pdia6 rna, Tcf3 rna, Glt8d1 rna, Wdr61 rna, Inhbb rna, Adnp2 rna, Ilf3 rna, Ubp1 rna, Ranbp3 rna, R3hdm1 rna, Mcm7 rna, Xrn2 rna, Hiat1 rna, Mcm4 rna, Pa2g4 rna, P2rx4 rna, Dand5 rna, Slc29a1 rna, Elovl1 rna, Ccna2 rna, Rbm38 rna, Dtymk rna, Appbp2 rna, ORF61 rna, Mef2d rna, Mkrn1 rna, Tkt rna, Ddx49 rna, Dgkz rna, Amy1 rna, Nat10 rna, Ankzf1 rna, Cabin1 rna, Ptp4a2 rna, Lactb2 rna, Pml rna, Imp3 rna, Polr2d rna, Bst2 rna, Emd rna, 2010204K13Rik rna, D4Wsu53e rna, Lrrc71 rna, Rcl1 rna, Arhgap23 rna, Ahcy rna, Bhlhe40 rna, Cyb5r1 rna, Bag3 rna, Ivns1abp rna, Lphn1 rna, Ak2 rna, Spcs3 rna, Tug1 rna, Nedd8 rna, B4galt1 rna, Pitpnm2 rna, 2410001C21Rik rna, Actc1 rna, Rasal1 rna, Rnf123 rna, TDPOZ1 rna, 1300001I01Rik rna, Xrcc6bp1 rna, Rer1 rna, Cyb5b rna, Pcnp rna, Stmn1 rna, Nup62 rna, Gna11 rna, Ncapd2 rna, Dpp7 rna, Vipas39 rna, Arfgap1 rna, Cd72 rna, Mll2 rna, Klhdc2 rna, Mll3 rna, Rmnd1 rna, 2810008D09Rik rna, Wdr77 rna, Slc35c2 rna, Tlk2 rna, Pdcd6 rna, Irf3 rna, Rgl2 rna, Rrnad1 rna, Clk1 rna, BC005624 rna, Zcchc17 rna, Fermt3 rna, Dync1li1 rna, Ing4 rna, Ace rna, Mettl22 rna, Tef rna, Dnaja3 rna, Pafah1b3 rna, Pdcd11 rna, Atp2a1 rna, Sall1 rna, Ctsa rna, Atg4d rna, Rbm6 rna, Slc25a12 rna, Psmb7 rna, Dctn2 rna, Ino80 rna, Chtop rna, Fbxl3 rna, Bmi1 rna, Csnk1d rna, Arl1 rna, Clcn4-2 rna, Tuba3a rna, Oxct1 rna, Trim25 rna, Tbc1d23 rna, Pnp rna, Mbtd1 rna, Trim11 rna, Akt3 rna, Kif1c rna, Prpsap1 rna, Smap2 rna, Larp1 rna, Olfr456 rna, Supt4h1 rna, Spata2 rna, Uhrf1bp1l rna, Sae1 rna). rna immunoprecipitation, B cell, spleen, PMID 23553835